Curated chemical-gene interactions, Comparative Toxicogenomics Database
Organism: Rattus norvegicus

Effects on cell and tissue processes:
- 6-chloro-2,3,4,9-tetrahydro-1H-carbazole-1-carboxamide inhibits the reaction [[Dietary Fats affects 4-hydroxyproline metabolic process] which results in increased abundance of the compound], in Kidney (PMID 31981641)
- [Bleomycin affects 4-hydroxyproline metabolic process] which results in increased abundance of the compound, in Lung (PMID 37163307)
- [Dietary Fats affects 4-hydroxyproline metabolic process] which results in increased abundance of the compound, in Kidney (PMID 31981641)
- pachymic acid inhibits the reaction [[Bleomycin affects 4-hydroxyproline metabolic process] which results in increased abundance of the compound], in Lung (PMID 37163307)
- [Paraquat affects 4-hydroxyproline metabolic process] which results in increased abundance of the compound, in Lung (PMID 26860689)
- pyrrolidine dithiocarbamic acid inhibits the reaction [[Paraquat affects 4-hydroxyproline metabolic process] which results in increased abundance of the compound], in Lung (PMID 26860689)
- [Genistein affects amino acid metabolic process] which results in decreased abundance of the compound, in Plasma (PMID 39954026)
- baicalin inhibits the reaction [[Streptozocin results in decreased collagen fibril organization] which results in decreased abundance of the compound], in Skin (PMID 34414639)
- [Bleomycin results in increased collagen fibril organization] which results in increased abundance of the compound, in Lung (PMID 34425168, 37163307)
- Edaravone inhibits the reaction [[Valproic Acid results in increased collagen fibril organization] which results in increased abundance of the compound], in Lung (PMID 34309930)
- Glyburide promotes the reaction [[Isoproterenol results in increased collagen fibril organization] which results in increased abundance of the compound], in Heart (PMID 35305975)
- [Isoproterenol results in increased collagen fibril organization] which results in increased abundance of the compound, in Heart (PMID 35305975)
- Methylprednisolone inhibits the reaction [[Paraquat results in increased collagen fibril organization] which results in increased abundance of the compound], in Lung (PMID 28116923)
- [Paraquat affects collagen fibril organization] which results in increased abundance of the compound, in Lung (PMID 28696894)
- [Paraquat results in increased collagen fibril organization] which results in increased abundance of the compound, in Lung (PMID 28116923)
- pimagedine inhibits the reaction [[sodium arsenite results in increased collagen fibril organization] which results in increased abundance of the compound], in Kidney (PMID 34006163)
- pimagedine inhibits the reaction [[sodium arsenite results in increased collagen fibril organization] which results in increased abundance of the compound], in Liver (PMID 34006163)
- pirfenidone inhibits the reaction [[Paraquat affects collagen fibril organization] which results in increased abundance of the compound], in Lung (PMID 28696894)
- pyrvinium inhibits the reaction [Glyburide promotes the reaction [[Isoproterenol results in increased collagen fibril organization] which results in increased abundance of the compound]], in Heart (PMID 35305975)
- pyrvinium inhibits the reaction [[Isoproterenol results in increased collagen fibril organization] which results in increased abundance of the compound], in Heart (PMID 35305975)
- S-methylisothiopseudouronium inhibits the reaction [[sodium arsenite results in increased collagen fibril organization] which results in increased abundance of the compound], in Kidney (PMID 34006163)
- S-methylisothiopseudouronium inhibits the reaction [[sodium arsenite results in increased collagen fibril organization] which results in increased abundance of the compound], in Liver (PMID 34006163)
- [sodium arsenite results in increased collagen fibril organization] which results in increased abundance of the compound, in Kidney (PMID 34006163)
- [sodium arsenite results in increased collagen fibril organization] which results in increased abundance of the compound, in Liver (PMID 34006163)
- [Streptozocin results in decreased collagen fibril organization] which results in decreased abundance of the compound, in Skin (PMID 34414639)
- [Thioacetamide results in increased collagen fibril organization] which results in increased abundance of the compound, in Liver (PMID 32840391)
- [Valproic Acid results in increased collagen fibril organization] which results in increased abundance of the compound, in Lung (PMID 34309930)
- vinpocetine inhibits the reaction [[Thioacetamide results in increased collagen fibril organization] which results in increased abundance of the compound], in Liver (PMID 32840391)
- [Carbon Tetrachloride affects collagen metabolic process] which results in increased abundance of the compound, in Liver (PMID 25852135)
- Ramalin inhibits the reaction [[Dimethylnitrosamine affects collagen metabolic process] which results in increased abundance of the compound], in Liver (PMID 30172374)
- theanine inhibits the reaction [[Carbon Tetrachloride affects collagen metabolic process] which results in increased abundance of the compound], in Liver (PMID 25852135)
- 2-chloro-5-nitrobenzanilide inhibits the reaction [Rosiglitazone inhibits the reaction [[Paraquat results in increased positive regulation of collagen biosynthetic process] which results in increased abundance of the compound]], in Lung (PMID 30797787)
- Febuxostat inhibits the reaction [[Paraquat results in increased positive regulation of collagen biosynthetic process] which results in increased abundance of the compound], in Lung (PMID 30726711)
- [Paraquat results in increased positive regulation of collagen biosynthetic process] which results in increased abundance of the compound, in Lung (PMID 30726711, 30797787)
- Rosiglitazone inhibits the reaction [[Paraquat results in increased positive regulation of collagen biosynthetic process] which results in increased abundance of the compound], in Lung (PMID 30797787)
- [Silicon Dioxide results in increased positive regulation of collagen biosynthetic process] which results in increased abundance of the compound, in Lung (PMID 32721576)
- [Arsenic Trioxide co-treated with Curcumin] inhibits the reaction [[Cisplatin results in increased protein hydroxylation] which results in increased abundance of the compound], in Kidney (PMID 31612257)
- Arsenic Trioxide inhibits the reaction [[Cisplatin results in increased protein hydroxylation] which results in increased abundance of the compound], in Kidney (PMID 31612257)
- [Cisplatin results in increased protein hydroxylation] which results in increased abundance of the compound, in Kidney (PMID 31612257)
- Curcumin inhibits the reaction [[Cisplatin results in increased protein hydroxylation] which results in increased abundance of the compound], in Kidney (PMID 31612257)
- [[sodium arsenite results in increased abundance of Arsenic] which results in increased protein hydroxylation] which results in increased abundance of the compound, in Kidney (PMID 33026618)
- [[sodium arsenite results in increased abundance of Arsenic] which results in increased protein hydroxylation] which results in increased abundance of the compound, in Liver (PMID 33026618)

Compound: Hydroxyproline (MeSH D006909)
